Immune response, immunopathology, and mechanism of action of immunotherapeutics for SARS-CoV-2 infection (intracellular)
Inflammation, immunity and potential target therapy of SARS-COV-2: A total scale analysis review. Shukur Wasman Smail, et al. Food Chem Toxicol. 2021 Feb 25 ;150:112087-112087. PMC7905385, F1b

Immune response, immunopathology, and mechanism of action of immunotherapeutics for SARS-CoV-2 infection (intracellular). Inhibitory effects represented by red lines, while activating effects represented by green lines. Created withBioRender.comThe spike protein surrounding SARS-CoV-2 engages in angiotensin-converting enzyme 2 (ACE2) and permits virus entry. Inhibitors like brilacicin () and antibodies in the convalescent plasma () prevent the binding of the virus to its receptor. TMPRSS2 may help the virus to enter the cell which can be inhibited by RHB-107 () therapy. After binding of the virus to its receptor, it enters the endosome. It needs AAK1 for endocytosis as a regulator (it is inhibited Baricitinib ()). After membrane fusion with the endosomal membrane, it releases naked RNA into the cytosol. Inside the cytoplasm, it translates its RNA-dependent RNA polymerase (RdRp) to replicate its RNA and it undertakes gene expression. After the synthesis of protein and viral RNA, they accumulate inside the ER and Golgi apparatus. they leave ERGIC by exocytosis. it needs cyclophilin A to virion assembly which may be inhibited by Cyclosporine A (). Consequently, the new virions are formed and released to infect another cell. The endocytosis of the virus is initiated by the engagement of SARS-CoV-2 and ACE2 on the surface of the infected cell through S protein and TMPRSS2. The virus releases its genome into the cytosol. Naked RNA is recognized by cytosolic receptors such as RIG-1, MDA-5, or NLRP3. RIG-1 and MDA-5 activate IRFs that enter the nucleus. Once NLRP3 activated by naked RNA, eventually it causes activation of inflammasome which in turn leads to activation of caspase-1 (CA-1), inflammasome is inhibited by tranilast () while CA-1 is inhibited by thalidomide (). CA-1 drives the activation of IL-1B which is a potent inflammatory cytokine. When dsRNA is formed during RNA replication of the virus, the immune response is elicited by activation of TLR-3 within the endosome, IRF, and NF-Κb which results in the production of inflammatory cytokines and interferons (IFNs). IFNs generation has an essential role in releasing antiviral proteins to defend healthy cells and it is augmented by interferon therapies (). TLR‐4 on the cell membrane surface might recognize PAMP and DAMP of the virus and stimulate proinflammatory cytokines via the MyD88‐dependent signaling pathway and NF‐κB activation. Melatonin () is believed to prevent these interactions while NF‐κB is inactivated by CD24FC () treatment. TLR7/TLR9 is activated upon sensing PAMP of SRAS-CoV-2 (i.e ssRNA), similar to the TLR4 signaling system, it can activate the MyD88‐dependent signaling pathway and NF‐κB. The other transcriptional activations of NF‐κB beside inflammatory cytokines and chemokines are ceramidase and phospholipase A2 (PLA2) enzymes. The former catalyzes ceramide in the cell membrane into sphingosine which further catabolized by shingokinase (SK) into chemotactic sphingosine 1 phosphate (S1P). Inhibitors like Opaganib () can inhibit the SK enzyme, it prevents the formation of S1P that egresses the T lymphocyte from the lymph node to the site of inflammation. Regarding PLA2, it degrades phospholipid (PL) in the cell membrane to form arachidonic acid (AA) that in turn catabolized by cyclo-oxygenase 2 (COX2) enzyme into inflammatory prostaglandin (PG). PLA2 is inhibited by corticosteroids () and while and COX2 is inhibited by NSAIDs () and auranofin (). Interactions of the virus to the cell results in the generation large amount of cytokines (TNF-α, IL-1, IL-6) and chemokines (IL-8 and CXCL2) from the infected cell. The former is inhibited by levamisole () to mitigate cytokine storm (CS) and acute lung injury that may occur in COVID-19 patients. While the chemokines recruit the lymphocyte and leukocyte to the site of inflammation. . (For interpretation of the references to color in this figure legend, the reader is referred to the Web version of this article.)

Candidate Homo sapiens genes, from OCR of the figure and alias matching: TMPRSS2, ACE2, AAK1, TLR3, TLR7, TLR9, NFKB1, NFKB2, REL, RELA, RELB, IFIH1, IL1B, CA1, IFNB1, CDCA8, IFNA1, IFNA2, IFNA4, IFNA5, IFNA7, IFNA8, IFNA17, IFNA6, IFNA10, IFNA13, IFNA14, IFNA16, IFNA21, IL6, IL18, TNF, CXCL2, CXCL8, PLA2G1B, PLA2G2A, PLA2G5, PLA2G10, PLA2G2D, PLA2G2E, PLA2G3, PLA2G2F, PLA2G12A, PLA2G4D, PLA2G2C, PLA2G4A, PLA2G7, PLA2G6, PLA2G4C, PLA2G12B, MBTPS1
